Theronine and Homoserine Biosynthesis in Methanococcus maripaludis
Subsystem of Richards2016 - Genome-scale metabolic reconstruction of Methanococcus maripaludis (iMR539) (BioModels BIOMD0000001099), a genome-scale metabolic model of Methanococcus maripaludis. It holds 1 reaction and 3 genes.

- 2-Phospho-D-glycerate <=> 3-Phosphoglycerate in the cytosol. 2-Phospho-D-glycerate 2,3-phosphomutase (EC 5.4.2.1, 5.4.2.4), encoded by MMP0598 or MMP1439 or MMP0112.

Genes: MMP0598, MMP1439, MMP0112